Caption: Mechanisms of NaCl stress response in plants. The figure demonstrates the cellular pathways plants use to respond to NaCl stress. High salt concentrations trigger stress sensors to detect NaCl, activating calcium ion (Ca²+) signaling to activate Calcium-dependent protein kinases (CDPKs) such as CmoCDPK20, CsCDPK6, LpCDPK27, and BsCDPK1. The kinases control essential ion transporters, including SOS1 (Na+/H+ exchanger), NHX (vacuolar Na+ exchanger), HKT1 (Na+ transporter), and AKT2 (K+ transporter), as well as tonoplast ATPase and pyrophosphatase (PPase) to maintain ion equilibrium. The diagram incorporates the MAPK cascade, which acts in parallel with CDPKs to modulate SOS1 activity and sodium transport. Additionally, the abscisic acid (ABA) signaling pathway interacts with Ca²+-responsive processes and CDPKs, influencing tonoplast ATPase and PPase activities to facilitate proton gradient formation and sodium compartmentalization in the vacuole via NHX1. These coordinated signaling modules support efficient Na+ exclusion and homeostatic adaptation to salt stress. These coordinated signaling modules support efficient Na+ exclusion and homeostatic adaptation to salt stress
Paper: Calcium-dependent protein kinases as central hubs in plant abiotic stress signaling: mechanisms and prospects for crop improvement. Samuel Azupio, et al. Front Plant Sci. 2026 Jan 30;16(NA). PMC12903280, F2
Pathway figure: NaCl stress response in plants
